# P2RY12
Organism: Homo sapiens
Identifier: Q9H244
Protein name: P2Y purinoceptor 12

Regulation collected from pathway and interaction resources:
1. GNAI2 (Guanine nucleotide-binding protein G(i) subunit alpha-2) acts on P2RY12 [CellTalkDB, Cellinker, EMBRACE, Fantom5, HINT, HPRD, Ramilowski2015, STRING, connectomeDB2020, iTALK; PMID 8554519, 37155313]
2. hsa-miR-605-5p targets the mRNA of P2RY12 [miRTarBase; PMID 31766967]
3. 6022 acts on P2RY12 [Guide2Pharma; PMID 15199474]
4. Small molecules without a cited paper, each acts on P2RY12: 6253 [CancerDrugsDB]

Intercellular roles and location: adhesion, cell adhesion, cell surface, extracellular, intracellular, plasma membrane, plasma membrane transmembrane, receptor, transmembrane